Organism: Saccharolobus islandicus (strain M.16.4 / Kamchatka #3) (Sulfolobus islandicus)

Sub-pathway: L-seryl-tRNA(Sec) from L-serine and tRNA(Sec)
Step 1 of 1: Serine--tRNA ligase, gene serS (M164_1527), UniProt C4KHR4, EC 6.1.1.11
  tRNA(Ser) + L-serine + ATP = L-seryl-tRNA(Ser) + AMP + diphosphate + H(+) [RHEA:12292]
  tRNA(Sec) + L-serine + ATP = L-seryl-tRNA(Sec) + AMP + diphosphate + H(+) [RHEA:42580]
  Location: Cytoplasm
  Function: Catalyzes the attachment of serine to tRNA(Ser). Is also able to aminoacylate tRNA(Sec) with serine, to form the misacylated tRNA L-seryl-tRNA(Sec), which will be further converted into selenocysteinyl-tRNA(Sec).
  Evidence for the pathway: by sequence model

Pathway: selenocysteinyl-tRNA(Sec) biosynthesis (aminoacyl-trna biosynthesis) in Saccharolobus islandicus (strain M.16.4 / Kamchatka #3) (Sulfolobus islandicus).
